Organism: Enterococcus faecalis (Streptococcus faecalis)

Sub-pathway: (R)-mevalonate from acetyl-CoA
Step 2 of 3: Hydroxymethylglutaryl-CoA synthase, gene mvaS, UniProt Q9FD71, EC 2.3.3.10
  acetoacetyl-CoA + acetyl-CoA + H2O = (3S)-3-hydroxy-3-methylglutaryl-CoA + CoA + H(+) [RHEA:10188] PMID:12107122, PMID:23794621
  Regulation: Is sensitive to feedback substrate inhibition by acetoacetyl-CoA. Is inactivated by hymeglusin, which also blocks the growth of E.faecalis, indicating the critical role that the mevalonate pathway plays in isoprenoid biosynthesis.
  Function: Catalyzes the condensation of acetyl-CoA with acetoacetyl-CoA to form 3-hydroxy-3-methylglutaryl-CoA (HMG-CoA). Functions in the mevalonate (MVA) pathway leading to isopentenyl diphosphate (IPP), a key precursor for the biosynthesis of isoprenoid compounds.
  Evidence for the pathway: experimental (PMID:10894743)

Pathway: (R)-mevalonate biosynthesis (metabolic intermediate biosynthesis) in Enterococcus faecalis (Streptococcus faecalis).
